Adenosylcobalamin biosynthesis in Listeria monocytogenes serotype 4b (strain CLIP80459)

Class: Cofactor biosynthesis

Member: Cobyric acid synthase, gene cobQ (Lm4b_01212), UniProt C1L2B3
  Function: Catalyzes amidations at positions B, D, E, and G on adenosylcobyrinic A,C-diamide. NH(2) groups are provided by glutamine, and one molecule of ATP is hydrogenolyzed for each amidation.
  Evidence for the pathway: by sequence model

Sub-pathway: cob(II)yrinate a,c-diamide from sirohydrochlorin (anaerobic route)
Step 6 of 10: Cobalt-precorrin-5B C(1)-methyltransferase, gene cbiD (Lm4b_01198), UniProt C1L299, EC 2.1.1.195
  Co-precorrin-5B + S-adenosyl-L-methionine = Co-precorrin-6A + S-adenosyl-L-homocysteine [RHEA:26285]
  Function: Catalyzes the methylation of C-1 in cobalt-precorrin-5B to form cobalt-precorrin-6A.
  Evidence for the pathway: by sequence model

Sub-pathway: adenosylcobalamin from cob(II)yrinate a,c-diamide
Step 7 of 7: Adenosylcobinamide-GDP ribazoletransferase, gene cobS (Lm4b_01153), UniProt C1L254, EC 2.7.8.26
  alpha-ribazole + adenosylcob(III)inamide-GDP = adenosylcob(III)alamin + GMP + H(+) [RHEA:16049]
  alpha-ribazole 5'-phosphate + adenosylcob(III)inamide-GDP = adenosylcob(III)alamin 5'-phosphate + GMP + H(+) [RHEA:23560]
  Cofactors: Mg(2+)
  Location: Cell membrane; Multi-pass membrane protein
  Evidence for the pathway: by sequence model
